Histidine metabolism in Corynebacterium striatum
Subsystem of iCstr1116FB23 (BioModels MODEL2304270004), a genome-scale metabolic model of Corynebacterium striatum. It holds 12 reactions and 14 genes.

- ATP + 5-Phospho-alpha-D-ribose 1-diphosphate + 6 H+ → Diphosphate + 1-(5-Phosphoribosyl)-ATP in the default. ATP phosphoribosyltransferase (EC 2.4.2.17), encoded by I6I73_01420. Rhea 18473, 18474; KEGG R01071; MetaNetX MNXR96132.
- H2O + 1-(5-Phosphoribosyl)-ATP → 7 H+ + Diphosphate + 1-(5-Phosphoribosyl)-AMP in the default. Phosphoribosyl-ATP pyrophosphatase (EC 3.6.1.31), encoded by I6I73_01425. Rhea 22828, 22829; KEGG R04035; MetaNetX MNXR103155.
- H2O + 1-(5-Phosphoribosyl)-AMP → 1-(5-Phosphoribosyl)-5-[(5-phosphoribosylamino)methylideneamino]imidazole-4-carboxamide in the default. Phosphoribosyl-AMP cyclohydrolase (EC 3.5.4.19), encoded by I6I73_11875. Rhea 20049, 20050; KEGG R04037; MetaNetX MNXR103154.
- 1-(5-Phosphoribosyl)-5-[(5-phosphoribosylamino)methylideneamino]imidazole-4-carboxamide ⇌ 5-[(5-phospho-1-deoxyribulos-1-ylamino)methylideneamino]-1-(5-phosphoribosyl)imidazole-4-carboxamide in the default. 1-(5-phosphoribosyl)-5-[(5-phosphoribosylamino)methylideneamino)imidazole-4-carboxamide isomerase (EC 5.3.1.16), encoded by I6I73_11860. Rhea 15469, 15470; KEGG R04640; MetaNetX MNXR103169.
- L-Glutamine + 5-[(5-phospho-1-deoxyribulos-1-ylamino)methylideneamino]-1-(5-phosphoribosyl)imidazole-4-carboxamide → 5-Amino-1-(5-Phospho-D-ribosyl)imidazole-4-carboxamide + D-erythro-1-(Imidazol-4-yl)glycerol 3-phosphate + L-Glutamate + H+ in the default. Imidazole-glycerol-3-phosphate synthase (EC 2.4.2.-, 4.1.3.-), encoded by I6I73_11855 and I6I73_11870. Rhea 24793, 24794; KEGG R04558; MetaNetX MNXR100811.
- D-erythro-1-(Imidazol-4-yl)glycerol 3-phosphate → H2O + 3-(Imidazol-4-yl)-2-oxopropyl phosphate in the default. Imidazoleglycerol-phosphate dehydratase (EC 4.2.1.19), encoded by I6I73_11840. Rhea 11040, 11041; KEGG R03457; MetaNetX MNXR100813.
- L-Glutamate + 3-(Imidazol-4-yl)-2-oxopropyl phosphate → 2-Oxoglutarate + L-Histidinol phosphate in the default. Histidinol-phosphate transaminase (EC 2.6.1.9), encoded by I6I73_06970 or I6I73_11835. Rhea 23744, 23745; KEGG R03243; MetaNetX MNXR95852.
- H2O + L-Histidinol phosphate → L-Histidinol + Phosphate in the default. Histidinol-phosphatase (EC 3.1.3.15), encoded by I6I73_11840 or I6I73_04010. Rhea 14465, 14466; KEGG R03013; MetaNetX MNXR100642.
- L-Histidine → Ammonium + Urocanate in the default. Histidase r (EC 4.3.1.3), encoded by I6I73_02605. Rhea 21232, 21233; KEGG R01168; MetaNetX MNXR100639.
- H2O + Urocanate → 4-Imidazolone-5-propanoate in the default. Urocanase (EC 4.2.1.49), encoded by I6I73_02600. Rhea 13101, 13102; KEGG R02914; MetaNetX MNXR105150.
- 4-Imidazolone-5-propanoate + H2O → N-Formimidoyl-L-glutamate in the default. Imidazolonepropionase (EC 3.5.2.7), encoded by I6I73_02595. Rhea 23660, 23661; KEGG R02288; MetaNetX MNXR100896.
- N-Formimidoyl-L-glutamate + H2O → Formamide + L-Glutamate in the default. Formimidoylglutamase (EC 3.5.3.8), encoded by I6I73_02615. Rhea 22492, 22493; KEGG R02285; MetaNetX MNXR99593.